Organism: Homo sapiens

Regulation collected from pathway and interaction resources:
- ESR1 (Estrogen receptor) regulates transcription of [this gene product] [HTRIdb; PMID 18414489]

Intercellular roles and location: intracellular

Target: ZNF134
Identifier: P52741
Protein name: Zinc finger protein 134